protein acetyllysine N-acetyltransferase
Rhea reaction RHEA:43636

Enzyme classification: EC 2.3.1.286, protein acetyllysine N-acetyltransferase
Equation: N(6)-acetyl-L-lysyl-[protein] + NAD(+) + H2O = 2''-O-acetyl-ADP-D-ribose + nicotinamide + L-lysyl-[protein]
Left side:
- N(6)-acetyl-L-lysyl-[protein]: GENERIC:10731; reactive part N(6)-acetyl-L-lysine residue (CHEBI:61930)
- NAD(+) [NAD(1−)]: CHEBI:57540; formula C21H26N7O14P2, charge -1; SMILES NC(=O)c1ccc[n+]([C@@H]2O[C@H](COP(=O)([O-])OP(=O)([O-])OC[C@H]3O[C@@H](n4cnc5c(N)ncnc54)[C@H](O)[C@@H]3O)[C@@H](O)[C@H]2O)c1
- H2O [water]: CHEBI:15377; formula H2O, charge 0; SMILES O
Right side:
- 2''-O-acetyl-ADP-D-ribose [2''-O-acetyl-ADP-D-ribose(2−)]: CHEBI:83767; formula C17H23N5O15P2, charge -2; SMILES CC(=O)O[C@H]1C(O)O[C@H](COP(=O)([O-])OP(=O)([O-])OC[C@H]2O[C@@H](n3cnc4c(N)ncnc43)[C@H](O)[C@@H]2O)[C@H]1O
- nicotinamide: CHEBI:17154; formula C6H6N2O, charge 0; SMILES NC(=O)c1cccnc1
- L-lysyl-[protein]: GENERIC:9752; reactive part L-lysine residue (CHEBI:29969)
Reaction SMILES (left to right): *N[C@@H](CCCCNC(C)=O)C(*)=O.NC(=O)C1=CC=C[N+]([C@@H]2O[C@H](COP(=O)([O-])OP(=O)([O-])OC[C@H]3O[C@@H](N4C=NC5=C4N=CN=C5N)[C@H](O)[C@@H]3O)[C@@H](O)[C@H]2O)=C1.[H]O[H]>>CC(=O)O[C@H]1C(O)O[C@H](COP(=O)([O-])OP(=O)([O-])OC[C@H]2O[C@@H](N3/C=N\C4=C(N)N=CN=C43)[C@H](O)[C@@H]2O)[C@H]1O.NC(=O)C1=CC=CN=C1.*N[C@@H](CCCC[NH3+])C(*)=O
Status: approved, chemically balanced.
Gene Ontology function: GO:0034979 NAD-dependent protein lysine deacetylase activity
Cross-references: EcoCyc RXN0-7078; MetaCyc RXN0-7078; KEGG R10634
Specific form of: N(6)-acyl-L-lysyl-[protein] + NAD(+) + H2O = 2''-O-acyl-ADP-D-ribose + nicotinamide + L-lysyl-[protein] (RHEA:54172)

Enzymes curated in Swiss-Prot (186 proteins, 134 organisms):
- Bacillus subtilis (strain 168): srtN, NAD-dependent protein deacetylase (O07595; experimental; PMID:19136592, PMID:39422507)
- Castor canadensis (American beaver): SIRT6, NAD-dependent protein deacylase sirtuin-6 (A0A250YGJ5; physiological direction left-to-right; experimental; PMID:31002797)
- Drosophila melanogaster (Fruit fly): Sirt4, NAD-dependent protein deacylase Sirt4 (Q8IRR5; by sequence model); Sirt2, NAD-dependent protein deacetylase Sirt2 (Q9I7I7; by sequence model); Sirt7, NAD-dependent protein deacetylase Sirt7 (Q9VAQ1; by sequence model); Sirt6, NAD-dependent protein deacetylase Sirt6 (Q9VH08; experimental; PMID:35091469); Sirt1, NAD-dependent histone deacetylase sirtuin-1 (Q9VK34; by sequence model)
- Escherichia coli (strain K12): cobB, NAD-dependent protein deacylase (P75960; experimental; PMID:24176774, PMID:36333310, PMID:10811920, PMID:30274179)
- Homo sapiens (Human): SIRT2, NAD-dependent protein deacetylase sirtuin-2 (Q8IXJ6; experimental; PMID:11483616, PMID:11812793, PMID:16648462, PMID:18722353, PMID:24177535, PMID:24389023, PMID:24940000, PMID:25672491); SIRT6, NAD-dependent protein deacylase sirtuin-6 (Q8N6T7; physiological direction left-to-right; experimental; PMID:18337721, PMID:23142079, PMID:23892288, PMID:24052263, PMID:25009184, PMID:26456828, PMID:26787900, PMID:27043296, PMID:27322069, PMID:27912097, PMID:29474172, PMID:29555651, PMID:30374165, PMID:32789493, PMID:33067423, PMID:33122195); SIRT1, NAD-dependent protein deacetylase sirtuin-1 (Q96EB6; experimental; PMID:12006491, PMID:22918831, PMID:29765047, PMID:30409912, PMID:32034146, PMID:32538779); SIRT7, NAD-dependent protein deacetylase sirtuin-7 (Q9NRC8; physiological direction left-to-right; experimental; PMID:22722849, PMID:24207024, PMID:26867678, PMID:26907567, PMID:28147277, PMID:28426094, PMID:28790157, PMID:28886238, PMID:30420520, PMID:30540930, PMID:30653310, PMID:30944854, PMID:31075303, PMID:35939806); SIRT3, NAD-dependent protein deacetylase sirtuin-3, mitochondrial (Q9NTG7; experimental; PMID:12186850, PMID:12374852, PMID:16788062, PMID:18680753, PMID:18794531, PMID:19535340, PMID:24121500, PMID:23283301); SIRT4, NAD-dependent protein lipoamidase sirtuin-4, mitochondrial (Q9Y6E7; physiological direction left-to-right; curator inference; PMID:16959573)
- Macaca fascicularis (Crab-eating macaque) (Cynomolgus monkey): SIRT6, NAD-dependent protein deacylase sirtuin-6 (A0A2K5TU92; physiological direction left-to-right; experimental; PMID:30135584); SIRT2, NAD-dependent protein deacetylase sirtuin-2 (Q4R834; by sequence model)
- Mus musculus (Mouse): Sirt6, NAD-dependent protein deacylase sirtuin-6 (P59941; physiological direction left-to-right; experimental; PMID:15795229, PMID:29555651, PMID:29599436, PMID:31002797, PMID:31399344); Sirt7, NAD-dependent protein deacetylase sirtuin-7 (Q8BKJ9; physiological direction left-to-right; experimental; PMID:25200183, PMID:31075303); Sirt3, NAD-dependent protein deacetylase sirtuin-3 (Q8R104; experimental; PMID:21858060, PMID:26620563, PMID:17923681, PMID:18794531, PMID:21172655, PMID:23835326); Sirt4, NAD-dependent protein lipoamidase sirtuin-4, mitochondrial (Q8R216; physiological direction left-to-right; by sequence model); Sirt2, NAD-dependent protein deacetylase sirtuin-2 (Q8VDQ8; experimental; PMID:17521387, PMID:17574768, PMID:17681146, PMID:21841822, PMID:34059674); Sirt1, NAD-dependent protein deacetylase sirtuin-1 (Q923E4; physiological direction left-to-right; experimental; PMID:20167603, PMID:28883095, PMID:28923965, PMID:39695235)
- Mycobacterium tuberculosis (strain ATCC 25177 / H37Ra): cobB, NAD-dependent protein deacylase (A5U1J9; experimental; PMID:28935371)
- Mycobacterium tuberculosis (strain ATCC 25618 / H37Rv): cobB, NAD-dependent protein deacylase (P9WGG3; experimental; PMID:19747094, PMID:29345920)
- Oryza sativa subsp. indica (Rice): SRT1, NAD-dependent protein deacetylase SRT1 (B8ARK7; experimental; PMID:17468215)
- Oryza sativa subsp. japonica (Rice): SRT1, NAD-dependent protein deacetylase SRT1 (Q7XWV4; experimental; PMID:17468215)
- Saccharomyces cerevisiae (strain ATCC 204508 / S288c) (Baker's yeast): SIR2, NAD-dependent histone deacetylase SIR2 (P06700; by sequence model); HST1, NAD-dependent protein deacetylase HST1 (P53685; experimental; PMID:10841563, PMID:12972620); HST2, NAD-dependent protein deacetylase HST2 (P53686; experimental; PMID:16520376); HST3, NAD-dependent histone deacetylase HST3 (P53687; by sequence model); HST4, NAD-dependent histone deacetylase HST4 (P53688; by sequence model)
- Salmonella typhimurium (strain LT2 / SGSC1412 / ATCC 700720): cobB, NAD-dependent protein deacylase (P0A2F2; experimental; PMID:20889757, PMID:28559487)
- Staphylococcus aureus (strain Mu50 / ATCC 700699): cobB, NAD-dependent protein deacetylase (P66815; experimental; PMID:26166706)
- Thermotoga maritima (strain ATCC 43589 / DSM 3109 / JCM 10099 / NBRC 100826 / MSB8): cobB, NAD-dependent protein deacetylase (Q9WYW0; experimental; PMID:15780941, PMID:16905097)
- Vibrio parahaemolyticus serotype O3:K6 (strain RIMD 2210633): cobB, NAD-dependent protein deacylase (Q87PH8; physiological direction left-to-right; experimental; PMID:35325168)
- Aeropyrum pernix (strain ATCC 700893 / DSM 11879 / JCM 9820 / NBRC 100138 / K1): cobB, NAD-dependent protein deacylase (Q9YB13; by sequence model)
- Aggregatibacter actinomycetemcomitans (Actinobacillus actinomycetemcomitans) (Haemophilus actinomycetemcomitans): cobB, NAD-dependent protein deacylase (Q9ZAB8; by sequence model)
- Aquifex aeolicus (strain VF5): cobB, NAD-dependent protein deacylase (O67919; by sequence model)
- Arabidopsis thaliana (Mouse-ear cress): SRT2, NAD-dependent protein deacylase SRT2 (Q94AQ6; by sequence model); SRT1, NAD-dependent protein deacetylase SRT1 (Q9FE17; by sequence model)
- Archaeoglobus fulgidus (strain ATCC 49558 / DSM 4304 / JCM 9628 / NBRC 100126 / VC-16): cobB1, NAD-dependent protein deacylase 1 (O28597; by sequence model); cobB2, NAD-dependent protein deacylase 2 (O30124; by sequence model)
- Aspergillus nidulans (strain FGSC A4 / ATCC 38163 / CBS 112.46 / NRRL 194 / M139) (Emericella nidulans): AN10449, NAD-dependent protein deacetylase hst1 (C8V3W5; by sequence model); AN11873, NAD-dependent protein deacetylase hst2-2 (P0CS88; by sequence model); AN7461, NAD-dependent protein deacetylase hst2-1 (Q5AW69; by sequence model); AN1226, NAD-dependent protein deacetylase hst4 (Q5BE04; by sequence model)
- Bacillus anthracis: cobB, NAD-dependent protein deacetylase (Q81NT6; by sequence model)
- Bacillus cereus (strain ATCC 10987 / NRS 248): cobB, NAD-dependent protein deacetylase (Q735N7; by sequence model)
- Bacillus cereus (strain ATCC 14579 / DSM 31 / CCUG 7414 / JCM 2152 / NBRC 15305 / NCIMB 9373 / NCTC 2599 / NRRL B-3711): cobB, NAD-dependent protein deacetylase (Q81BT4; by sequence model)
- Bacillus cereus (strain ZK / E33L): cobB, NAD-dependent protein deacetylase (Q639M6; by sequence model)
- Bacillus thuringiensis subsp. konkukian (strain 97-27): cobB, NAD-dependent protein deacetylase (Q6HH09; by sequence model)
- Bacteroides thetaiotaomicron (strain ATCC 29148 / DSM 2079 / JCM 5827 / CCUG 10774 / NCTC 10582 / VPI-5482 / E50): cobB, NAD-dependent protein deacylase (Q8A3H9; by sequence model)
- Batrachochytrium dendrobatidis (strain JAM81 / FGSC 10211) (Frog chytrid fungus): BATDEDRAFT_20316, NAD-dependent protein deacylase SIR4 (F4P804; by sequence model)
- Bdellovibrio bacteriovorus (strain ATCC 15356 / DSM 50701 / NCIMB 9529 / HD100): cobB, NAD-dependent protein deacylase (Q6MJJ2; by sequence model)
- Bordetella bronchiseptica (strain ATCC BAA-588 / NCTC 13252 / RB50) (Alcaligenes bronchisepticus): cobB, NAD-dependent protein deacetylase (Q7WLE5; by sequence model)
- Bordetella pertussis (strain Tohama I / ATCC BAA-589 / NCTC 13251): cobB, NAD-dependent protein deacetylase (Q7VX46; by sequence model)
- Bos taurus (Bovine): SIRT7, NAD-dependent protein deacetylase sirtuin-7 (Q0P595; physiological direction left-to-right; by similarity); SIRT4, NAD-dependent protein lipoamidase sirtuin-4, mitochondrial (Q1JQC6; physiological direction left-to-right; by sequence model)
- Bradyrhizobium diazoefficiens (strain JCM 10833 / BCRC 13528 / IAM 13628 / NBRC 14792 / USDA 110): cobB2, NAD-dependent protein deacetylase 2 (Q89EA6; by sequence model); cobB1, NAD-dependent protein deacetylase 1 (Q89LY4; by sequence model)
- Caenorhabditis briggsae: sir-2.1, NAD-dependent protein deacetylase sir-2.1 (Q60L58; by sequence model)
- Caenorhabditis elegans: sir-2.2, NAD-dependent protein deacylase sir-2.2 (Q20480; by sequence model); sir-2.3, NAD-dependent protein deacylase sir-2.3 (Q20481; by sequence model); sir-2.1, NAD-dependent protein deacetylase sir-2.1 (Q21921; by sequence model); sir-2.4, NAD-dependent protein deacetylase sir-2.4 (Q95Q89; by sequence model)
- Caldanaerobacter subterraneus subsp. tengcongensis (strain DSM 15242 / JCM 11007 / NBRC 100824 / MB4) (Thermoanaerobacter tengcongensis): cobB2, NAD-dependent protein deacetylase 2 (Q8R984; by sequence model); cobB1, NAD-dependent protein deacylase 1 (Q8R9N6; by sequence model)
- Caldivirga maquilingensis (strain ATCC 700844 / DSM 13496 / JCM 10307 / IC-167): cobB, NAD-dependent protein deacetylase (A8MBU4; by sequence model)
- Campylobacter jejuni (strain RM1221): cobB, NAD-dependent protein deacylase (Q5HU51; by sequence model)
- Campylobacter jejuni subsp. jejuni serotype O:2 (strain ATCC 700819 / NCTC 11168): cobB, NAD-dependent protein deacylase (Q9JN05; by sequence model)
- Candida albicans (strain SC5314 / ATCC MYA-2876) (Yeast): SIR2, NAD-dependent histone deacetylase SIR2 (O59923; by sequence model); HST3, NAD-dependent histone deacetylase HST3 (Q5A1W9; by sequence model); HST2, NAD-dependent protein deacetylase HST2 (Q5A985; by sequence model); HST1, NAD-dependent protein deacetylase HST1 (Q5AQ47; by sequence model)
- Candida glabrata (strain ATCC 2001 / BCRC 20586 / JCM 3761 / NBRC 0622 / NRRL Y-65 / CBS 138) (Yeast) (Nakaseomyces glabratus): SIR2, NAD-dependent histone deacetylase SIR2 (Q6FWI7; by sequence model)
- Caulobacter vibrioides (strain ATCC 19089 / CIP 103742 / CB 15) (Caulobacter crescentus): cobB, NAD-dependent protein deacylase (Q9A2S6; by sequence model)
- Chromobacterium violaceum (strain ATCC 12472 / DSM 30191 / JCM 1249 / CCUG 213 / NBRC 12614 / NCIMB 9131 / NCTC 9757 / MK): cobB, NAD-dependent protein deacetylase (Q7P1B9; by sequence model)
- Clostridium acetobutylicum (strain ATCC 824 / DSM 792 / JCM 1419 / IAM 19013 / LMG 5710 / NBRC 13948 / NRRL B-527 / VKM B-1787 / 2291 / W): cobB, NAD-dependent protein deacetylase (Q97MB4; by sequence model)
- Clostridium perfringens (strain 13 / Type A): cobB, NAD-dependent protein deacetylase (Q8XNS6; by sequence model)
- Clostridium tetani (strain Massachusetts / E88): cobB, NAD-dependent protein deacetylase (Q899G3; by sequence model)
- Corynebacterium efficiens (strain DSM 44549 / YS-314 / AJ 12310 / JCM 11189 / NBRC 100395): cobB2, NAD-dependent protein deacylase 2 (Q8FRV5; by sequence model); cobB1, NAD-dependent protein deacetylase 1 (Q8FUC8; by sequence model)
- Corynebacterium glutamicum (strain ATCC 13032 / DSM 20300 / JCM 1318 / BCRC 11384 / CCUG 27702 / LMG 3730 / NBRC 12168 / NCIMB 10025 / NRRL B-2784 / 534): cobB, NAD-dependent protein deacylase (Q8NSM4; by sequence model)
- Cutibacterium acnes (strain DSM 16379 / KPA171202) (Propionibacterium acnes): cobB, NAD-dependent protein deacetylase (Q6A5T5; by sequence model)
- Danio rerio (Zebrafish) (Brachydanio rerio): sirt2, NAD-dependent protein deacetylase sirtuin-2 (Q7ZVK3; curator inference; PMID:24940000)
- Deinococcus radiodurans (strain ATCC 13939 / DSM 20539 / JCM 16871 / CCUG 27074 / LMG 4051 / NBRC 15346 / NCIMB 9279 / VKM B-1422 / R1): cobB, NAD-dependent protein deacylase (Q9RYD4; by sequence model)
- Desulfosudis oleivorans (strain DSM 6200 / JCM 39069 / Hxd3) (Desulfococcus oleovorans): cobB, NAD-dependent protein deacylase (A9A0B2; by sequence model)
- Dictyostelium discoideum (Social amoeba): sir2D, NAD-dependent deacetylase sir2D (Q54GV7; by sequence model); sir2B, NAD-dependent deacetylase sir2B (Q54LF0; by sequence model); sir2C, NAD-dependent deacetylase sir2C (Q54P49; by sequence model); sir2A, NAD-dependent deacetylase sir2A (Q54QE6; by sequence model); sir2E, NAD-dependent deacetylase sir2E (Q55DB0; by sequence model)
- Enterococcus faecalis (strain ATCC 700802 / V583): cobB, NAD-dependent protein deacetylase (Q839C6; by sequence model)
- Eremothecium gossypii (strain ATCC 10895 / CBS 109.51 / FGSC 9923 / NRRL Y-1056) (Yeast) (Ashbya gossypii): SIR2, NAD-dependent histone deacetylase SIR2 (Q757M7; by sequence model)
- Escherichia coli O157:H7: cobB, NAD-dependent protein deacylase (Q8X8E0; by sequence model)
- Escherichia coli O6:H1 (strain CFT073 / ATCC 700928 / UPEC): cobB, NAD-dependent protein deacylase (Q8FIM4; by sequence model)
- Fusarium oxysporum f. sp. lycopersici (strain 4287 / CBS 123668 / FGSC 9935 / NRRL 34936) (Fusarium vascular wilt of tomato): SIR5, NAD-dependent protein deacylase SIR5 (A0A0J9UVG7; by sequence model)
- Fusobacterium nucleatum subsp. nucleatum (strain ATCC 25586 / DSM 15643 / BCRC 10681 / CIP 101130 / JCM 8532 / KCTC 2640 / LMG 13131 / VPI 4355): cobB, NAD-dependent protein deacetylase (Q8REC3; by sequence model)
- Geobacillus kaustophilus (strain HTA426): cobB2, NAD-dependent protein deacetylase 2 (Q5KZE8; by sequence model); cobB1, NAD-dependent protein deacetylase 1 (Q5L014; by sequence model)
- Halalkalibacterium halodurans (strain ATCC BAA-125 / DSM 18197 / FERM 7344 / JCM 9153 / C-125) (Bacillus halodurans): cobB, NAD-dependent protein deacetylase (Q9KEE5; by sequence model)
- Haloarcula marismortui (strain ATCC 43049 / DSM 3752 / JCM 8966 / VKM B-1809) (Halobacterium marismortui): cobB, NAD-dependent protein deacetylase (Q5V4Q5; by sequence model)
- Helicobacter hepaticus (strain ATCC 51449 / 3B1): cobB, NAD-dependent protein deacylase (Q7VIN2; by sequence model)
- Helicobacter pylori (strain ATCC 700392 / 26695) (Campylobacter pylori): cobB, NAD-dependent protein deacylase (O25849; by sequence model)
- Helicobacter pylori (strain J99 / ATCC 700824) (Campylobacter pylori J99): cobB, NAD-dependent protein deacylase (Q9ZJW8; by sequence model)
- Kluyveromyces lactis (strain ATCC 8585 / CBS 2359 / DSM 70799 / NBRC 1267 / NRRL Y-1140 / WM37) (Yeast) (Candida sphaerica): SIR2, NAD-dependent histone deacetylase SIR2 (P33294; by sequence model)
- Lactiplantibacillus plantarum (strain ATCC BAA-793 / NCIMB 8826 / WCFS1) (Lactobacillus plantarum): cobB, NAD-dependent protein deacetylase (Q88ZA0; by sequence model)
- Laribacter hongkongensis (strain HLHK9): cobB, NAD-dependent protein deacetylase (C1DBX3; by sequence model)
- Leishmania major: SIR2rp1, NAD-dependent protein deacetylase SIR2rp1 (Q25337; by sequence model); SIR2rp2, NAD-dependent protein deacylase SIR2rp2 (Q4QB33; by sequence model)
- Leptospira interrogans serogroup Icterohaemorrhagiae serovar Lai (strain 56601): cobB, NAD-dependent protein deacylase (Q8F3Z6; by sequence model)
- Leptospira interrogans serogroup Icterohaemorrhagiae serovar copenhageni (strain Fiocruz L1-130): cobB, NAD-dependent protein deacylase (Q72RR0; by sequence model)
- Listeria innocua serovar 6a (strain ATCC BAA-680 / CLIP 11262): cobB, NAD-dependent protein deacetylase (Q927A7; by sequence model)
- Listeria monocytogenes serotype 4b (strain F2365): cobB, NAD-dependent protein deacetylase (Q71W25; by sequence model)
- Listeria monocytogenes serovar 1/2a (strain ATCC BAA-679 / EGD-e): cobB, NAD-dependent protein deacetylase (Q8Y3U2; by sequence model)
- Methanopyrus kandleri (strain AV19 / DSM 6324 / JCM 9639 / NBRC 100938): cobB, NAD-dependent protein deacylase (Q8TWG0; by sequence model)
- Methylococcus capsulatus (strain ATCC 33009 / NCIMB 11132 / Bath): cobB, NAD-dependent protein deacylase (Q607X6; by sequence model)
- Monosiga brevicollis (Choanoflagellate): 15984, NAD-dependent protein deacylase SIR4 (A9UVV1; by sequence model)
- Mycobacterium avium (strain 104): cobB2, NAD-dependent protein deacylase 2 (A0QC96; by sequence model); cobB1, NAD-dependent protein deacetylase 1 (A0QDH4; by sequence model)
- Mycobacterium bovis (strain ATCC BAA-935 / AF2122/97): cobB, NAD-dependent protein deacylase (P66814; by sequence model)
- Mycobacterium leprae (strain TN): cobB, NAD-dependent protein deacylase (Q9CBW6; by sequence model)
- Mycobacterium tuberculosis (strain CDC 1551 / Oshkosh): cobB, NAD-dependent protein deacylase (P9WGG2; by sequence model)
- Mycolicibacterium paratuberculosis (strain ATCC BAA-968 / K-10) (Mycobacterium paratuberculosis): cobB, NAD-dependent protein deacylase (Q73WM7; by sequence model)
- Mycolicibacterium smegmatis (strain ATCC 700084 / mc(2)155) (Mycobacterium smegmatis): sir2, NAD-dependent protein deacylase Sir2 (A0R2N3; by sequence model)
- Oceanobacillus iheyensis (strain DSM 14371 / CIP 107618 / JCM 11309 / KCTC 3954 / HTE831): cobB, NAD-dependent protein deacetylase (Q8ELR0; by sequence model)
- Pasteurella multocida (strain Pm70): cobB, NAD-dependent protein deacylase (Q9CM50; by sequence model)
- Plasmodium falciparum (isolate 3D7): Sir2B, NAD-dependent protein deacetylase Sir2B (Q8IKW2; by sequence model)
- Pongo abelii (Sumatran orangutan) (Pongo pygmaeus abelii): SIRT2, NAD-dependent protein deacetylase sirtuin-2 (Q5RBF1; by sequence model)
- Proteus mirabilis (strain HI4320): npdA, NAD-dependent protein deacylase (B4EVF5; curator inference; PMID:31328167)
- Pseudomonas aeruginosa (strain ATCC 15692 / DSM 22644 / CIP 104116 / JCM 14847 / LMG 12228 / 1C / PRS 101 / PAO1): cobB2, NAD-dependent protein deacylase 2 (Q9I4E1; by sequence model); cobB1, NAD-dependent protein deacylase 1 (Q9I4L0; by sequence model)
- Pseudomonas putida (strain ATCC 47054 / DSM 6125 / CFBP 8728 / NCIMB 11950 / KT2440): cobB, NAD-dependent protein deacylase (Q88BY5; by sequence model)
- Pseudomonas syringae pv. tomato (strain ATCC BAA-871 / DC3000): cobB4, NAD-dependent protein deacylase 4 (Q87W79; by sequence model); cobB3, NAD-dependent protein deacetylase 3 (Q882K4; by sequence model); cobB2, NAD-dependent protein deacylase 2 (Q885X7; by sequence model); cobB1, NAD-dependent protein deacylase 1 (Q88A13; by sequence model)
- Pyrobaculum aerophilum (strain ATCC 51768 / DSM 7523 / JCM 9630 / CIP 104966 / NBRC 100827 / IM2): cobB2, NAD-dependent protein deacylase 2 (Q8ZT00; by sequence model); cobB1, NAD-dependent protein deacetylase 1 (Q8ZU41; by sequence model)
- Pyrococcus abyssi (strain GE5 / Orsay): cobB, NAD-dependent protein deacylase (Q9UZE7; by sequence model)
- Pyrococcus furiosus (strain ATCC 43587 / DSM 3638 / JCM 8422 / Vc1): cobB, NAD-dependent protein deacylase (Q8U1Q1; by sequence model)
- Pyrococcus horikoshii (strain ATCC 700860 / DSM 12428 / JCM 9974 / NBRC 100139 / OT-3): cobB, NAD-dependent protein deacylase (O58669; by sequence model)
- Ralstonia nicotianae (strain ATCC BAA-1114 / GMI1000) (Ralstonia solanacearum): cobB, NAD-dependent protein deacylase (Q8Y015; by sequence model)
- Rattus norvegicus (Rat): Sirt1, NAD-dependent protein deacetylase sirtuin-1 (A0A0G2JZ79; by similarity); Sirt7, NAD-dependent protein deacetylase sirtuin-7 (B2RZ55; physiological direction left-to-right; by similarity); Sirt2, NAD-dependent protein deacetylase sirtuin-2 (Q5RJQ4; curator inference; PMID:17344398)
- Rhodopirellula baltica (strain DSM 10527 / NCIMB 13988 / SH1): cobB, NAD-dependent protein deacylase (Q7UFQ9; by sequence model)
- Rhodopseudomonas palustris (strain ATCC BAA-98 / CGA009): cobB, NAD-dependent protein deacetylase (Q6N6U0; by sequence model)
- Saccharolobus solfataricus (strain ATCC 35092 / DSM 1617 / JCM 11322 / P2) (Sulfolobus solfataricus): cobB, NAD-dependent protein deacetylase (Q97VX5; by sequence model)
- Salmonella typhi: cobB, NAD-dependent protein deacylase (P0A2F3; by sequence model)
- Schizosaccharomyces pombe (strain 972 / ATCC 24843) (Fission yeast): sir2, NAD-dependent histone deacetylase sir2 (O94640; by sequence model); hst4, NAD-dependent protein deacetylase hst4 (Q9UR39; by sequence model); hst2, NAD-dependent protein deacetylase hst2 (Q9USN7; by sequence model)
- Shewanella oneidensis (strain ATCC 700550 / JCM 31522 / CIP 106686 / LMG 19005 / NCIMB 14063 / MR-1): cobB, NAD-dependent protein deacylase (Q8EFN2; by sequence model)
- Shigella flexneri: cobB, NAD-dependent protein deacylase (Q83RR8; by sequence model)
- Shouchella clausii (strain KSM-K16) (Alkalihalobacillus clausii): cobB, NAD-dependent protein deacetylase (Q5WKC8; by sequence model)
- Staphylococcus aureus (strain COL): cobB, NAD-dependent protein deacetylase (Q5HE07; by sequence model)
- Staphylococcus aureus (strain MRSA252): cobB, NAD-dependent protein deacetylase (Q6GEN2; by sequence model)
- Staphylococcus aureus (strain MSSA476): cobB, NAD-dependent protein deacetylase (Q6G7B7; by sequence model)
- Staphylococcus aureus (strain MW2): cobB, NAD-dependent protein deacetylase (Q8NVC8; by sequence model)
- Staphylococcus aureus (strain N315): cobB, NAD-dependent protein deacetylase (P66816; by sequence model)
- Staphylococcus aureus (strain NCTC 8325 / PS 47): cobB, NAD-dependent protein deacetylase (Q53700; by sequence model)
- Staphylococcus epidermidis (strain ATCC 12228 / FDA PCI 1200): cobB, NAD-dependent protein deacetylase (Q8CNF4; by sequence model)
- Staphylococcus epidermidis (strain ATCC 35984 / DSM 28319 / BCRC 17069 / CCUG 31568 / BM 3577 / RP62A): cobB, NAD-dependent protein deacetylase (Q5HM33; by sequence model)
- Streptomyces coelicolor (strain ATCC BAA-471 / A3(2) / M145): cobB2, NAD-dependent protein deacetylase 2 (Q8CJM9; by sequence model); cobB1, NAD-dependent protein deacetylase 1 (Q9RL35; by sequence model)
- Sulfolobus acidocaldarius (strain ATCC 33909 / DSM 639 / JCM 8929 / NBRC 15157 / NCIMB 11770): cobB, NAD-dependent protein deacetylase (Q4JBN2; by sequence model)
- Sulfurisphaera tokodaii (strain DSM 16993 / JCM 10545 / NBRC 100140 / 7) (Sulfolobus tokodaii): cobB, NAD-dependent protein deacetylase (Q974M6; by sequence model)
- Symbiobacterium thermophilum (strain DSM 24528 / JCM 14929 / IAM 14863 / T): cobB, NAD-dependent protein deacetylase (Q67KQ0; by sequence model)
- Thermococcus kodakarensis (strain ATCC BAA-918 / JCM 12380 / KOD1) (Pyrococcus kodakaraensis (strain KOD1)): cobB, NAD-dependent protein deacylase (Q5JG47; by sequence model)
- Thermococcus sibiricus (strain DSM 12597 / MM 739): cobB, NAD-dependent protein deacylase (C6A243; by sequence model)
- Thermodesulfovibrio yellowstonii (strain ATCC 51303 / DSM 11347 / YP87): cobB, NAD-dependent protein deacetylase (B5YJW3; by sequence model)
- Thermus thermophilus (strain ATCC 27634 / DSM 579 / HB8): cobB, NAD-dependent protein deacylase (Q5SIH7; by sequence model)
- Thermus thermophilus (strain ATCC BAA-163 / DSM 7039 / HB27): cobB, NAD-dependent protein deacylase (Q72IV5; by sequence model)
- Treponema denticola (strain ATCC 35405 / DSM 14222 / CIP 103919 / JCM 8153 / KCTC 15104): cobB, NAD-dependent protein deacetylase (Q73KE1; by sequence model)
- Trypanosoma brucei brucei (strain 927/4 GUTat10.1): SIR2rp1, NAD-dependent protein deacetylase SIR2rp1 (Q57V41; by sequence model); SIR2rp2, NAD-dependent protein deacylase SIR2rp2 (Q57YZ9; by sequence model)
- Vibrio cholerae serotype O1 (strain ATCC 39315 / El Tor Inaba N16961): cobB, NAD-dependent protein deacylase (Q9KRX4; by sequence model)
- Vibrio vulnificus (strain CMCP6): cobB, NAD-dependent protein deacylase (Q8D9J9; by sequence model)
- Vibrio vulnificus (strain YJ016): cobB, NAD-dependent protein deacylase (Q7MKT7; by sequence model)
- Xanthomonas campestris pv. campestris (strain 8004): cobB, NAD-dependent protein deacetylase (Q4UZX0; by sequence model)
- Xanthomonas campestris pv. campestris (strain ATCC 33913 / DSM 3586 / NCPPB 528 / LMG 568 / P 25): cobB, NAD-dependent protein deacetylase (Q8PDM9; by sequence model)
- Xanthomonas campestris pv. campestris (strain B100): cobB, NAD-dependent protein deacetylase (B0RM75; by sequence model)
- Xanthomonas citri pv. citri (strain 306): cobB, NAD-dependent protein deacetylase (Q8PQK3; by sequence model)
- Yersinia pestis: cobB, NAD-dependent protein deacylase (Q8ZFR1; by sequence model)
- Yersinia pseudotuberculosis serotype I (strain IP32953): cobB, NAD-dependent protein deacylase (Q669P6; by sequence model)

Literature: PMID:19136592, PMID:10811920, PMID:15019790, PMID:11747420, PMID:16756498, PMID:18729382, PMID:24176774, PMID:20573705, PMID:18221799, PMID:39422507
